UMP biosynthesis via de novo pathway in Alkaliphilus oremlandii (strain OhILAs) (Clostridium oremlandii (strain OhILAs))

Class: Pyrimidine metabolism

Sub-pathway: (S)-dihydroorotate from bicarbonate
Step 2 of 3: Aspartate carbamoyltransferase catalytic subunit, gene pyrB (Clos_2188), UniProt A8MIU1, EC 2.1.3.2
  carbamoyl phosphate + L-aspartate = N-carbamoyl-L-aspartate + phosphate + H(+) [RHEA:20013]
  Function: Catalyzes the condensation of carbamoyl phosphate and aspartate to form carbamoyl aspartate and inorganic phosphate, the committed step in the de novo pyrimidine nucleotide biosynthesis pathway.
  Evidence for the pathway: by sequence model

Sub-pathway: orotate from (S)-dihydroorotate (NAD(+) route)
Step 1 of 1: Dihydroorotate dehydrogenase B (NAD(+)), catalytic subunit, gene pyrD (Clos_2191), UniProt A8MIU4, EC 1.3.1.14
  (S)-dihydroorotate + NAD(+) = orotate + NADH + H(+) [RHEA:13513]
  Cofactors: FMN
  Location: Cytoplasm
  Function: Catalyzes the conversion of dihydroorotate to orotate with NAD(+) as electron acceptor.
